Reaction: NAD+ + Primary alcohol <-> NADH + H+ + Aldehyde (SABIO-RK)
Pathways: Fatty acid metabolism
KEGG Reaction: R00623